Organism: Gallus gallus

Steps in order:

Reaction 1: TRAF3/or TRAF6 interacts with IPS-1
Equation: dsRNA:MDA5:IPS1 [mitochondrial outer membrane] + 2 TRAF3/TRAF6 [cytosol] -> dsRNA:MDA5:IPS1:TRAF3/ or TRAF6 [mitochondrial outer membrane]
In mammals, the response to viral infection is mediated through direct and specific interaction between a TRAF-interaction motif (TIM) of IPS-1 and TRAFs, which can recruit other molecules into signaling complex [Ye H et al 2002, Xu LG et al 2005, Saha SK et al 2006, Konno H et al 2009]. IPS-1 harbors few distinct TIMs. One of the motifs is located at aa 143-PVQET-147 and binds both TRAF2 and TRAF3, while TRAF6 exclusively binds to aa 153-PGENSE-158 & 455-PEENEY-460 motifs. IPS-1 mediated response to viral infection in mammals requires:
TRAF6 to activate NFkB, MAPK and IRF7, but not IRF3.[Xu LG et al 2005, Yoshida R et al 2009, Konno H et al 2009].
TRAF3 to activate IRF3 and IRF7 [Saha SK et al 2006, Oganesyan G et al 2006].
TRAF2 to activate p38 MAPK and contribute to NFkB induction [Mikkelsen SS et al 2009, Xu LG et al 2005].
Predicted chicken TRAF2, TRAF3 and TRAF6 proteins show 75, 82 and 73% amino acid sequence identity to their human counterparts respectively. In this project we assume that chicken TRAF proteins function similar to mammalian TRAFs upon viral infection.
Where:
  dsRNA:MDA5:IPS1 = complex of viral dsRNA:MDA5, 2 MAVS (RCJMB04_11a3)
  viral dsRNA:MDA5 = complex of 2 MDA5, IBV dsRNA intermediate form
  TRAF3/TRAF6 = any of TRAF3, TRAF6
  dsRNA:MDA5:IPS1:TRAF3/ or TRAF6 = complex of dsRNA:MDA5:IPS1, 2 TRAF3/TRAF6
PMID: 19224920, 12140561, 21200404, 16306936, 19479062, 16153868, 16858409
Follows, from another pathway: Activated MDA5 binds IPS-1
Next: step 2

Reaction 2: TRAF3/or TRAF6 ubiquitination within dsRNA:MDA5:IPS1:TRAF3/TRAF6 complex
Equation: 2 K63_polyubiquitin chain [cytosol] + dsRNA:MDA5:IPS1:TRAF3/ or TRAF6 [mitochondrial outer membrane] -> dsRNA:MDA5:IPS1:K63-linked polyubiquitin TRAF3/ or TRAF6 [mitochondrial outer membrane]
Catalyst: dsRNA:MDA5:IPS1:TRAF3/ or TRAF6 [mitochondrial outer membrane], ubiquitin-ubiquitin ligase activity (active unit: TRAF6/TRAF2)
TRAFs are E3 ubiquitin ligases that catalyse Lys63-polyubquitination of associated target proteins and possibly on themselves.
Virus- triggered Lys63-polyubiquitination of TRAF3/ or TRAF6 was shown to be essential for induction of IFN production [Mao AP et al 2010]. Furthermore, Kayagaki et al. demonstrated that deubiquitinating enzyme A (DUBA) specifically removed Lys63-linked polyubiquitin chains from TRAF3, resulting in its dissociation from the IFN signaling complex [Kayagaki N et al 2007].
Where:
  dsRNA:MDA5:IPS1:K63-linked polyubiquitin TRAF3/ or TRAF6 = any of dsRNA:MDA5:IPS1:K63-pUb-TRAF3, dsRNA:MDA5:IPS1:K63-pUb-TRAF6
  dsRNA:MDA5:IPS1:K63-pUb-TRAF3 = complex of dsRNA:MDA5:IPS1, 2 K63 -polyubiquitinated TRAF3
  K63 -polyubiquitinated TRAF3 = complex of K63-Ub-TRAF3, K63 polyubiquitin chain
  K63-Ub-TRAF3: with ubiquitinylated lysine
  dsRNA:MDA5:IPS1:K63-pUb-TRAF6 = complex of dsRNA:MDA5:IPS1, 2 K63 -polyubiquitinated TRAF6
  K63 -polyubiquitinated TRAF6 = complex of K63-Ub-TRAF6, K63 polyubiquitin chain
  K63-Ub-TRAF6: with ubiquitinylated lysine
PMID: 19675569, 17991829, 20097753, 17135271, 19465916
Next: step 3

Reaction 3: TANK binds polyubiquitinated TRAF3/6
Equation: dsRNA:MDA5:IPS1:K63-linked polyubiquitin TRAF3/ or TRAF6 [mitochondrial outer membrane] + 2 TANK(1-482) [cytosol] -> dsRNA:MDA5:IPS1:K63 pUb-TRAF3/ or TRAF6:TANK [mitochondrial outer membrane]
TANK (TRAF family member-associated NF-kB activator) is a TRAF-binding protein [Rothe M et al 1996; Pomeranz JL and Baltimore D 1999; Li C et al 2002; Guo B and Cheng G 2007; Konno H 2009] that has been implicated in RLR, TNFR and IL-1R/TLR signaling pathways in mammals. TANK was also shown to interact with TBK1, IKK epsilon, IPS-1, TRIF and IRF3 [Pomeranz JL and Baltimore D 1999,Guo B and Cheng G 2007]. Upon viral stimulation TANK is believed to induce type I IFN production by linking kinases TBK1/IKK epsilon with upstream mediators, while its role in NF-kB signaling remains elusive. TANK was reported to act as either positive[GuoB and Cheng G 2007, Konno H et al 2009, Pomerantz JL and Baltimore D 1999] or negative regulator of TRAF-mediated NF-kB induction [Kawagoe T et al 2009].
Predicted chicken TANK protein shows 51% amino acid sequence identity to its human counterpart.
Where:
  dsRNA:MDA5:IPS1:K63 pUb-TRAF3/ or TRAF6:TANK = complex of dsRNA:MDA5:IPS1:K63-linked polyubiquitin TRAF3/ or TRAF6, 2 TANK(1-482)
PMID: 19668221, 16306936, 17332413, 19479062, 17327220
Next: step 4

Reaction 4: TBK1/IKK epsilon bind to TANK:TRAF3/TRAF6 complex followed by their activation
Equation: 4 ATP [cytosol] + dsRNA:MDA5:IPS1:K63 pUb-TRAF3/ or TRAF6:TANK [mitochondrial outer membrane] + 2 TBK1/IKK epsilon : SIKE-1 [cytosol] -> 4 ADP [cytosol] + 2 SIKE-1 (RCJMB04_26d6) [cytosol] + dsRNA:MDA5:IPS1:K63 pUb-TRAF3/or TRAF6:TANK:activated TBK1/IKK epsilon [mitochondrial outer membrane]
TBK1 and IKK epsilon(IKKi) are described as essential regulators of pathogen-triggered IFN gene activation through the direct phosphorylation of IFN regulatory factors.
Embryonic fibroblast cells from TBK1-deficient mice show decreased IRF3 activation and IFN induction by poly IC, while IKKi-deficient cells show normal IRF3 activation. However, the activation of IRF3 is totally abolished in TBK1 and IKKi double-deficient cells, indicating that the functions of TBK1 and IKKi are redundant in mouse embryo fibroblast cells.[Hemmi et al 2004].
TBK1/IKKi interact with SIKE (Suppressor of IKK epsilon), which was shown to act as an inhibitor of TBK1/IKKi-mediated type I IFN production, but not NF-kB activation signaling[Huang J et al 2005].
Predicted chicken TBK1and IKK epsilon show 86% and 68% amino acid sequence identity to their human counterparts respectively.
Where:
  TBK1/IKK epsilon : SIKE-1 = complex of TBK1/IKK epsilon, SIKE-1 (RCJMB04_26d6)
  TBK1/IKK epsilon = any of IKBKE (ENSGALP00000021757), TBK1(1-816)
  dsRNA:MDA5:IPS1:K63 pUb-TRAF3/or TRAF6:TANK:activated TBK1/IKK epsilon = complex of dsRNA:MDA5:IPS1:K63-linked polyubiquitin TRAF3/ or TRAF6, 2 TANK(1-482), 2 activated TBK1/IKK epsilon
  activated TBK1/IKK epsilon = any of phospho-TBK1, phospho IKBKE (ENSGALP00000021757)
  phospho-TBK1: with O-phospho-L-serine
  phospho IKBKE (ENSGALP00000021757): with O-phospho-L-serine
PMID: 15210742, 17332413, 17047224, 16281057, 12692549
Next: step 5

Reaction 5: Recruitment of IRF to activated TBK1/IKK epsilon
Equation: 2 IRF3(1-491) [cytosol] + dsRNA:MDA5:IPS1:K63 pUb-TRAF3/or TRAF6:TANK:activated TBK1/IKK epsilon [mitochondrial outer membrane] -> dsRNA:MDA5:IPS1:K63 pUb-TRAF3/or TRAF6:TANK:activated TBK1/or IKK epsilon: IRF3 [mitochondrial outer membrane]
In mammals, IRF3 and IRF7 (IRF3/IRF7) are the two major members of the interferon regulatory factor (IRF) family, involved in regulation of the pathogen-induced IFN gene expression.
Cormican et al (2009) reported that avian species lack the IRF3 gene. Indeed, bioinformatics analysis of chicken genome has identified IRF family member that is referred to as IRF3 or IRF7 depending on database reffered. Although the overall sequence shows high level of homology with IRF7 from other species, the specific activation sites of mammalian IRF3 are conserved in the chicken IRF ortholog.
In this project chicken IRF is annotated as counterpart of the mammalian IRF3.
Where:
  dsRNA:MDA5:IPS1:K63 pUb-TRAF3/or TRAF6:TANK:activated TBK1/or IKK epsilon: IRF3 = complex of dsRNA:MDA5:IPS1:K63 pUb-TRAF3/or TRAF6:TANK:activated TBK1/IKK epsilon, 2 IRF3(1-491)
PMID: 16153868, 19539094, 12692549
Next: step 6

Reaction 6: Phosphorylation and release of IRF3
Equation: 6 ATP [cytosol] + dsRNA:MDA5:IPS1:K63 pUb-TRAF3/or TRAF6:TANK:activated TBK1/or IKK epsilon: IRF3 [mitochondrial outer membrane] -> 6 ADP [cytosol] + 2 phosphorylated IRF3 {O-phospho-L-serine at 464, O-phospho-L-serine at 474, O-phospho-L-serine} [cytosol] + dsRNA:MDA5:IPS1:K63 pUb-TRAF3/or TRAF6:TANK:activated TBK1/IKK epsilon [mitochondrial outer membrane]
Catalyst: dsRNA:MDA5:IPS1:K63 pUb-TRAF3/or TRAF6:TANK:activated TBK1/or IKK epsilon: IRF3 [mitochondrial outer membrane], protein serine/threonine kinase activity (active unit: activated TBK1/IKK epsilon) (EC 2.7.11.-)
IRF-3 is activated by two step phosphorylation. IKK related kinases TBK1 and/or IKKi mediate the phosphorylation of the residues Ser386 and/or Ser385 (site1) and a cluster of serine/threonine residues between Ser396 and Ser405 (site 2) [Panne et al 2007]. Phosphorylation of residues in site 2 alleviates autoinhibition to allow interaction with CBP (CREB-binding protein) and facilitates phosphorylation at site 1. Phosphorylation at site 1 is required for IRF-3 dimerization.
All serine residues mentioned above were empirically defined for human IRF3. Multiple sequence alignment of human, mouse and chicken IRF3 by ClustalW showed similarity in the C-terminal domain and the following chicken residues are predicted to be involved in chicken IRF3 activation:
Ser463 and/or Ser464 (site 1, corresponding to human Ser385 and Ser386)
Ser474 and Ser476 (site2,corresponding to human Ser396 and Ser398 from the cluster of Ser396-Ser405)
PMID: 10893229, 9463386, 16914100, 19539094, 12692549, 17526488
Next: step 7

Reaction 7: Dimerization of Phospho-IRF3
Equation: 2 phosphorylated IRF3 {O-phospho-L-serine at 464, O-phospho-L-serine at 474, O-phospho-L-serine} -> Phosphorylated IRF3 : IRF3 dimer
Compartment: cytosol
Phosphorylation results in IRF-3 dimerization and removal of an autoinhibitory structure to allow interaction with the coactivators CBP/p300.
Where:
  Phosphorylated IRF3 : IRF3 dimer = complex of 2 phosphorylated IRF3 {O-phospho-L-serine at 464, O-phospho-L-serine at 474, O-phospho-L-serine}
PMID: 14555995
Follows, from another pathway: Phosphorylation of IRF3 by TBK1 complexed with activated TLR3; Phosphorylation of IRF3 by IKK epsilon(IKBKE) complexed with activated TLR3
Next: step 8

Reaction 8: Dimerized Phospho-IRF3 is Transported To The Nucleus
Equation: Phosphorylated IRF3 : IRF3 dimer [cytosol] -> Phosphorylated IRF3 : IRF3 [nucleoplasm]
Phosphorylation and dimerization of IRF3 results in the cytoplasm-to-nucleus translocation of IRF-3, DNA binding, and increased transcriptional activation.
Where:
  Phosphorylated IRF3 : IRF3 = complex of 2 phosphorylated IRF3 {O-phospho-L-serine at 463, O-phospho-L-serine at 464, O-phospho-L-serine at 474, O-phospho-L-serine}
PMID: 12692549

Members (9): ENSGALP00000021757, IRF3, MDA5, RCJMB04_11a3, RCJMB04_26d6, TANK, TBK1, TRAF3, TRAF6

These steps make up the pathway: TRAF mediated activation of IRF
Reactome R-GGA-1227882

Part of: RLR (RIG-like receptor) mediated induction of IFN alpha/beta

Once activated, IPS-1 recruits TRAFs (TNF receptor associated factor protein family members) to the RIG-1/MDA5 receptor complex. TRAF3 and TRAF6 act as a scaffold for the assembly of the signaling complex composed of TBK1/ IKK epsilon, leading to the activation of transcription factors IRF3 and IRF7. TRAF6-induced activation of IRF is likely to be specific for IRF7, while TRAF3 is thought to activate both IRF3 and IRF7 [Konno H et al 2009, Oganesyan G et al 2006].
Transient transfection experiments in human embryonic kidney (HEK) 293 cells revealed that TRAF6 associates with IPS-1, TBK1, IKKi and TANK [Konno H et al 2009]. TRAF3 was also shown to form complexes with IPS-1, TBK1 and IKKi [Oganesyan G et al 2006, Alff PJ et al 2008, Saha SK et al 2006]
PMID: 16306936, 18614628, 19479062, 16858409